Mycolic acid biosynthesis in Mycolicibacterium smegmatis (strain ATCC 700084 / mc(2)155) (Mycobacterium smegmatis)

Class: Lipid metabolism

Member: Long-chain-fatty-acid--AMP ligase FadD32, gene fadD32 (MSMEG_6393), UniProt A0R618, EC 6.2.1.20
  a long-chain fatty acid + holo-[ACP] + ATP => a long-chain fatty acyl-[ACP] + AMP + diphosphate [RHEA:45588]
  decanoate + ATP + H(+) => decanoyl-AMP + diphosphate [RHEA:65008] PMID:23364516
  dodecanoate + ATP + H(+) => dodecanoyl-AMP + diphosphate [RHEA:43712] PMID:23364516, PMID:26900152
  tetradecanoate + ATP + H(+) => tetradecanoyl-AMP + diphosphate [RHEA:43704] PMID:23364516, PMID:26900152
  Regulation: The acyl-AMP ligase activity is inhibited by the alkylphosphate ester of AMP, adenosine 50-dodecylphosphate (AMPC12) (PubMed:23364516, PubMed:26900152). Also inhibited by eicosyl-AMP (AMPC20) (PubMed:26900152).
  Function: Involved in the biosynthesis of mycolic acids (By similarity). Catalyzes the activation of long-chain fatty acids as acyl-adenylates (acyl-AMP), which are then transferred to the phosphopantetheine arm of the polyketide synthase Pks13 for further chain extension (By similarity). Can use decanoate (C10), dodecanoate (C12) and tetradecanoate (C14) (PubMed:23364516, PubMed:26900152).
  Evidence for the pathway: by similarity
Member: Enoyl-[acyl-carrier-protein] reductase [NADH], gene inhA (MSMEG_3151), UniProt P42829, EC 1.3.1.9
  a (2E)-enoyl-[ACP] + NADH + H(+) => a 2,3-saturated acyl-[ACP] + NAD(+) [RHEA:10240] PMID:10869086
  a (2E)-enoyl-CoA + NADH + H(+) => a 2,3-saturated acyl-CoA + NAD(+) [RHEA:18177] PMID:10869086
  (2E)-octenoyl-CoA + NADH + H(+) => octanoyl-CoA + NAD(+) [RHEA:63232] PMID:10869086
  (2E)-dodecenoyl-CoA + NADH + H(+) => dodecanoyl-CoA + NAD(+) [RHEA:45408] PMID:10869086
  Regulation: InhA activity is controlled via phosphorylation: phosphorylation on Thr-266 decreases InhA activity and likely negatively regulates biosynthesis of mycolic acids and growth of the bacterium (By similarity) (PubMed:20864541). InhA activity is likely inhibited by activated isoniazid, hexadecynoyl-CoA and octadecynoyl-CoA, which also block the biosynthesis of mycolic acids (PubMed:10708367). The antitubercular pro-drug isoniazid (INH) is oxidatively activated by the catalase-peroxidase KatG and then covalently binds NAD to form an adduct that inhibits the activity of InhA (By similarity). The inhibitory adduct is the isonicotinic-acyl-NADH where the isonicotinic-acyl group replaces the 4S (and not the 4R) hydrogen of NADH (By similarity). Similarly, the antitubercular pro-drugs ethionamide (ETH) and prothionamide (PTH) are activated by the flavoprotein monooxygenase EthA, and forms an adduct with NAD (ETH-NAD and PTH-NAD, respectively) that is a tight-binding inhibitor of InhA (By similarity).
  Location: Secreted, cell wall
  Function: Enoyl-ACP reductase of the type II fatty acid syntase (FAS-II) system, which is involved in the biosynthesis of mycolic acids, a major component of mycobacterial cell walls (PubMed:10708367). Catalyzes the NADH-dependent reduction of the double bond of 2-trans-enoyl-[acyl-carrier protein], an essential step in the fatty acid elongation cycle of the FAS-II pathway (PubMed:10708367, PubMed:10869086). Shows preference for long-chain fatty acyl thioester substrates (>C16), and can also use 2-trans-enoyl-CoAs as alternative substrates (By similarity). The mycobacterial FAS-II system utilizes the products of the FAS-I system as primers to extend fatty acyl chain lengths up to C56, forming the meromycolate chain that serves as the precursor for final mycolic acids (PubMed:10708367, PubMed:10869086).
  Function: Is the primary target of the first-line antitubercular drug isoniazid (INH) and of the second-line drug ethionamide (ETH) (PubMed:10869086, PubMed:12406221). Overexpressed inhA confers INH and ETH resistance to M.smegmatis (PubMed:12406221). The mechanism of isoniazid action against InhA is covalent attachment of the activated form of the drug to the nicotinamide ring of NAD and binding of the INH-NAD adduct to the active site of InhA (By similarity). Similarly, the ETH-NAD adduct binds InhA (By similarity).
  Evidence for the pathway: experimental (PMID:10708367, PMID:10869086)
Member: 3-oxoacyl-[acyl-carrier-protein] reductase MabA, gene mabA (MSMEG_3150), UniProt P71534, EC 1.1.1.100, 1.1.1.36
  a 3-oxoacyl-[ACP] + NADPH + H(+) => a (3R)-hydroxyacyl-[ACP] + NADP(+) [RHEA:17397]
  a 3-oxoacyl-CoA + NADPH + H(+) => a (3R)-3-hydroxyacyl-CoA + NADP(+) [RHEA:22256] PMID:29717709
  acetoacetyl-CoA + NADPH + H(+) => (3R)-3-hydroxybutanoyl-CoA + NADP(+) [RHEA:45796] PMID:29717709
  3-oxooctanoyl-CoA + NADPH + H(+) => (3R)-hydroxyoctanoyl-CoA + NADP(+) [RHEA:45844] PMID:29717709
  Location: Secreted, cell wall
  Function: Part of the mycobacterial fatty acid elongation system FAS-II, which is involved in mycolic acid biosynthesis (By similarity). Catalyzes the NADPH-dependent reduction of beta-ketoacyl derivatives, the second step of the FAS-II elongation cycle (By similarity). Has a preference for longer substrates (PubMed:29717709). Can use CoA derivatives as substrates in vitro (PubMed:29717709).
  Evidence for the pathway: by similarity
